O-glycosylation Pathway: Mucin type O-glycosylation is initiated in the ER and Cis-Golgi by ppGalNAcTs to form the Tn antigen and completed in the Golgi after initial action of T-synthase to generate the Core 1 O-glycan
Deletion of Core 1 β3GalT-specific molecular chaperone (Cosmc) in murine intestinal epithelia leads to major alterations in glycocalyx and tumorigenesis. Tongzhong Ju, et al. J Biol Chem. 2026 Apr;302(4). PMC13049941, F1

O-glycosylation Pathway: Mucin type O-glycosylation is initiated in the ER and Cis-Golgi by ppGalNAcTs to form the Tn antigen and completed in the Golgi after initial action of T-synthase to generate the Core 1 O-glycan. Generation of active T-synthase requires Cosmc, a unique molecular chaperone in the ER required for correct folding of T-synthase, and encoded by human Xq24 and mouse Xc3. In GI tract epithelia, Core 3 GnT (β3GnT6) can also act on Tn antigen to generate Core 3 O-glycans. Both Core 1 and Core 3 can be further extended or branched to generate Core 2 and Core 4 O-glycans, respectively. In some circumstances the Tn antigen may be modified by ST6GalNAc-I to generate the STn. STn, sialylTn antigen

Candidate Mus musculus genes, from OCR of the figure and alias matching: 1S, St6galnac2, Gal, ti
